2,3-bis(4-hydroxyphenyl)-propionitrile
Rattus norvegicus, Comparative Toxicogenomics Database, MeSH C486182

2,3-bis(4-hydroxyphenyl)-propionitrile results in increased expression of protein:
- mt-Co1, Esr2, Prdx5, Uqcrc2 (PMID 22070562)

2,3-bis(4-hydroxyphenyl)-propionitrile results in decreased expression of mRNA:
- Dhh, Ihh (PMID 17109907)
- Ptger2, Ptger4 (PMID 22257560)

2,3-bis(4-hydroxyphenyl)-propionitrile affects the phosphorylation of protein:
- Mapk1, Mapk3 (PMID 20870566)

2,3-bis(4-hydroxyphenyl)-propionitrile affects the localization of protein:
- Esr2 (PMID 22070562)

2,3-bis(4-hydroxyphenyl)-propionitrile results in increased expression of mRNA:
- Esr2 (PMID 21127968)

2,3-bis(4-hydroxyphenyl)-propionitrile results in increased phosphorylation of protein:
- Ryr2 (PMID 25723814)

Interactions in context:
- 2,3-bis(4-hydroxyphenyl)-propionitrile inhibits the reaction [Estrogens deficiency results in decreased expression of CTNNB1 mRNA] (PMID 30565903)
- 2,3-bis(4-hydroxyphenyl)-propionitrile binds to and results in increased activity of ESR2 protein (PMID 15910780, 22257560, 24782323)
- [2,3-bis(4-hydroxyphenyl)-propionitrile binds to and results in increased activity of ESR2 protein] inhibits the reaction [Resveratrol results in decreased expression of PRL protein] (PMID 22104698)
- [2,3-bis(4-hydroxyphenyl)-propionitrile binds to and results in increased activity of ESR2 protein] which results in increased expression of SLC1A2 protein (PMID 24782323)
- 2,3-bis(4-hydroxyphenyl)-propionitrile inhibits the reaction [Estrogens deficiency results in increased expression of ESR2 protein alternative form] (PMID 30565903)
- 2,3-bis(4-hydroxyphenyl)-propionitrile inhibits the reaction [Lipopolysaccharides results in increased secretion of IL1A protein] (PMID 21127968)
- 2,3-bis(4-hydroxyphenyl)-propionitrile inhibits the reaction [Lipopolysaccharides results in increased secretion of IL1B protein] (PMID 21127968)
- 2,3-bis(4-hydroxyphenyl)-propionitrile inhibits the reaction [Lipopolysaccharides results in increased secretion of PTGS2 protein] (PMID 21127968)
- [Amphetamine co-treated with 2,3-bis(4-hydroxyphenyl)-propionitrile] results in decreased expression of RGS9 mRNA (PMID 17493623)
- 2-(2-amino-3-methoxyphenyl)-4H-1-benzopyran-4-one inhibits the reaction [2,3-bis(4-hydroxyphenyl)-propionitrile results in increased expression of SLC1A2 protein] (PMID 24782323)
- 2-(4-morpholinyl)-8-phenyl-4H-1-benzopyran-4-one inhibits the reaction [2,3-bis(4-hydroxyphenyl)-propionitrile results in increased expression of SLC1A2 protein] (PMID 24782323)
- Fulvestrant inhibits the reaction [2,3-bis(4-hydroxyphenyl)-propionitrile results in increased expression of SLC1A2 protein] (PMID 24782323)
- RTKI cpd inhibits the reaction [2,3-bis(4-hydroxyphenyl)-propionitrile results in increased expression of SLC1A2 protein] (PMID 24782323)
- 2,3-bis(4-hydroxyphenyl)-propionitrile inhibits the reaction [[Oxygen deficiency co-treated with Oxygen] results in decreased activity of SOD2 protein] (PMID 24465521)
- 2,3-bis(4-hydroxyphenyl)-propionitrile inhibits the reaction [Estrogens deficiency results in decreased expression of SRSF7 mRNA] (PMID 30565903)
- 2,3-bis(4-hydroxyphenyl)-propionitrile inhibits the reaction [Lipopolysaccharides results in increased secretion of TNF protein] (PMID 21127968)
- 2,3-bis(4-hydroxyphenyl)-propionitrile inhibits the reaction [Estrogens deficiency results in decreased expression of TPH2 mRNA] (PMID 30565903)
- 2,3-bis(4-hydroxyphenyl)-propionitrile inhibits the reaction [Capsaicin results in increased activity of TRPV1 protein] (PMID 18617618)
- Tamoxifen inhibits the reaction [2,3-bis(4-hydroxyphenyl)-propionitrile inhibits the reaction [Capsaicin results in increased activity of TRPV1 protein]] (PMID 18617618)
- 2,3-bis(4-hydroxyphenyl)-propionitrile inhibits the reaction [Estrogens deficiency results in decreased expression of ZRSR2 mRNA] (PMID 30565903)

Effects on cell and tissue processes:
- 2,3-bis(4-hydroxyphenyl)-propionitrile results in increased cardiac muscle cell contraction, in Heart Ventricles, Myocytes, Cardiac, Cells, Cultured (PMID 25723814)
